2-Thio-N6-L-threonylcarbamoyladenine in tRNA
KEGG compound C20754
Also called: 2-Sulfanyl-N6-L-threonylcarbamoyladenine in tRNA

## Properties
Formula: C15H21N6O11PS(C5H8O6PR)n(C5H8O6PR)n

## Reactions
N6-L-Threonylcarbamoyladenine in tRNA + Sulfur donor + S-Adenosyl-L-methionine <=> 2-Thio-N6-L-threonylcarbamoyladenine in tRNA + L-Methionine + 5'-Deoxyadenosine (R10650, EC 2.8.4.5)
2-Thio-N6-L-threonylcarbamoyladenine in tRNA + S-Adenosyl-L-methionine <=> 2-Methylthio-N6-L-threonylcarbamoyladenine in tRNA + S-Adenosyl-L-homocysteine (R10651, EC 2.8.4.5)

## Comment
Generic compound in reaction hierarchy

## Cross-references
PubChem: 254741222
